Organism: Rattus norvegicus
Source: PhosphoSitePlus regulatory sites

Modified sites with a known effect (1):
- T564 phosphorylation: AGRDKYKtLRQIRQG | function: activity, induced; intracellular localization; phosphorylation | process: signaling pathway regulation | note: NHE1/ER/AKT pathway; Induces AKT phosphorylation | PMID 19028724

Protein: Rdx (radixin)
Protein type: Cytoskeletal; Motility/polarity/chemotaxis
UniProt: Q5PQK5
